Participants:
- 1-O-octadecyl-sn-glycero-3-phosphocholine: CHEBI:75216; formula C26H56NO6P, charge 0; SMILES CCCCCCCCCCCCCCCCCCOC[C@@H](O)COP(=O)([O-])OCC[N+](C)(C)C
- H2O [water]: CHEBI:15377; formula H2O, charge 0; SMILES O
- 1-O-octadecyl-sn-glycerol: CHEBI:74001; formula C21H44O3, charge 0; SMILES CCCCCCCCCCCCCCCCCCOC[C@@H](O)CO
- phosphocholine [choline phosphate(1−)]: CHEBI:295975; formula C5H13NO4P, charge -1; SMILES C[N+](C)(C)CCOP(=O)([O-])[O-]
- H(+) [hydron]: CHEBI:15378; formula H, charge 1; SMILES [H+]
Reaction SMILES (left to right): CCCCCCCCCCCCCCCCCCOC[C@@H](O)COP(=O)([O-])OCC[N+](C)(C)C.[H]O[H]>>CCCCCCCCCCCCCCCCCCOC[C@@H](O)CO.C[N+](C)(C)CCOP(=O)([O-])[O-].[H+]
Status: approved, chemically balanced.

Enzymes curated in Swiss-Prot (6 proteins, 3 organisms):
- Homo sapiens (Human): SMPD2, Sphingomyelin phosphodiesterase 2 (O60906; physiological direction left-to-right; experimental; PMID:10608884, PMID:14741383); SMPD3, Sphingomyelin phosphodiesterase 3 (Q9NY59; physiological direction left-to-right; experimental; PMID:14741383)
- Mus musculus (Mouse): Smpd2, Sphingomyelin phosphodiesterase 2 (O70572; physiological direction left-to-right; by similarity); Smpd3, Sphingomyelin phosphodiesterase 3 (Q9JJY3; physiological direction left-to-right; by similarity)
- Rattus norvegicus (Rat): Smpd3, Sphingomyelin phosphodiesterase 3 (O35049; physiological direction left-to-right; by similarity); Smpd2, Sphingomyelin phosphodiesterase 2 (Q9ET64; physiological direction left-to-right; by similarity)

Literature: PMID:14741383, PMID:10608884

These participants make up RHEA:39923: 1-O-octadecyl-sn-glycero-3-phosphocholine + H2O = 1-O-octadecyl-sn-glycerol + phosphocholine + H(+)
Specific form of: a 1-O-alkyl-sn-glycero-3-phosphocholine + H2O = a 1-O-alkyl-sn-glycerol + phosphocholine + H(+) (RHEA:36083)
